# Dolichol-phosphate mannosyltransferase (gene DPM1, UniProt Q1JQ93, BMDBP00806)

Organism: Bos taurus
Type: enzyme
EC: 2.4.1.83
General function: Cell wall/membrane/envelope biogenesis
Specific function: Transfers mannose from GDP-mannose to dolichol monophosphate to form dolichol phosphate mannose (Dol-P-Man) which is the mannosyl donor in pathways leading to N-glycosylation, glycosyl phosphatidylinositol membrane anchoring, and O-mannosylation of proteins; catalytic subunit of the dolichol-phosphate mannose (DPM) synthase complex.

## Associated metabolites
Guanosine diphosphate mannose; Dolichol-20

## Pathways
Protein glycosylation; Protein modification